5-androstene-3,17-dione delta5-delta4-isomerase
KEGG reaction R09955

Equation
5-Androstene-3,17-dione <=> Androstenedione

Compounds
Androstenedione (C00280, C19H26O2)
5-Androstene-3,17-dione (C20252, C19H26O2)

Substrate-product pairs
Androstenedione / 5-Androstene-3,17-dione (RC00762)

Pathways
Steroid degradation (map00984)
Microbial metabolism in diverse environments (map01120)

Enzymes
steroid Delta-isomerase (EC 5.3.3.1)

Orthologs
steroid Delta-isomerase (ksi, K01822)
